MNXR171783: (6-4)DNA photolyase

Reaction: a thymine-cytidine dinucleotide in DNA = a thymidine(6-4)cytidine in DNA
Not balanced or not checked.
Compounds:
- a thymine-cytidine dinucleotide in DNA (MNXM1091201; rheaG:16048)
- a thymidine(6-4)cytidine in DNA (MNXM1091204; rheaG:16051)
EC numbers: 4.1.99.13 ((6-4)DNA photolyase)

The same reaction in each source database:
- Rhea 62240: a thymidine(6-4)cytidine in DNA = a thymine-cytidine dinucleotide in DNA
